Pathway figure: Controlling neural territory patterning from pluripotency using a systems developmental biology approach
Paper: Controlling neural territory patterning from pluripotency using a systems developmental biology approach. Katie E. Sears, et al. iScience. 2022 Apr 15;25(4):104133. PMC9010746, F1
Automatic matches of the figure's words to Homo sapiens gene names (unchecked): SMAD2, SMAD3, NODAL, SMAD5, SMAD1, DLL1, JAG2, MAX, SAMD9L

Caption: Proximity analysis of distinct signaling organizers impacting the emerging neuroectodermal territory(A) Diagram of the Carnegie Stage (CS) 7 human embryo based on the 3D Atlas of Human Embryology ().(B) Regional expression of endogenous pathway activators and inhibitors in the gastrulating embryo. Expression patterns are based on mouse expression data from in situ hybridization and scRNA-Seq studies (). For all pathways except Retinoic Acid (RA), pathway activators were defined as protein products that have been shown to increase pathway activity, typically by binding and activating pathway receptors. Inhibitors were defined as endogenous protein products that have been shown to reduce pathway activity, typically by binding and inhibiting receptor activation or by binding and sequestering pathway activators. Because RA is not a protein but a metabolite, activators for this pathway include all-trans RA (ATRA) synthesis enzymes whereas inhibitors include enzymes that convert ATRA to other species. Regions marked by solid colors indicate areas of activator expression and regions marked with the outlined diamond pattern indicate areas of inhibitor expression. See also .(C) Soluble factors used to modulate pathway activity in hPSC culture. The highest concentration tested for each factor is indicated in parentheses. Abbreviations: A, anterior; BMP, bone morphogenetic protein; D, dorsal; DLL1, delta-like protein 1; FGF, fibroblast growth factor ; L, left; γ-XX, γ-Secretase Inhibitor XX; JAG2, protein jagged-2; HA-SHH, high-activity sonic hedgehog; HH, hedgehog; P, posterior; PC-ATRA, photo-converted all-transretinoic acid; Pur, purmorphamine; R, right; RA, retinoic acid; V, ventral.
